Organism: Escherichia coli K-12 MG1655
EC: 2.2.1.6
General function: Involved in magnesium ion binding
Specific function: 2 pyruvate = 2-acetolactate + CO(2)

Pathways
2-Oxopent-4-enoate metabolism (PW001890); 2-Oxopent-4-enoate metabolism 2 (PW002035); Operon: acetolactate synthase III activation (PW001881); Pantothenate and CoA biosynthesis (PW000828); Secondary Metabolites: Valine and I-leucine biosynthesis from pyruvate (PW000978); Valine Biosynthesis (PW000812); isoleucine biosynthesis (PW000818)

Reactions
2-Acetolactate + Carbon dioxide <=> 2 Pyruvic acid (R00006; PMID 22102590)
2 Pyruvic acid => 2-Acetolactate + Carbon dioxide (R00006; PMID 22102590)

Metabolites
(S)-2-Acetolactate; 2-Aceto-2-hydroxy-butyrate; 2-Acetolactate; 2-Ketobutyric acid; Carbon dioxide; Hydrogen ion; Pyruvic acid; Thiamine pyrophosphate

Gene Ontology
Function: acetolactate synthase activity; adenyl nucleotide binding; binding; catalytic activity; cation binding; FAD or FADH2 binding; ion binding; magnesium ion binding; metal ion binding; nucleoside binding; purine nucleoside binding; thiamin pyrophosphate binding; transferase activity; transferase activity, transferring aldehyde or ketonic groups; vitamin binding
Process: branched chain family amino acid biosynthetic process; cellular amino acid and derivative metabolic process; cellular amino acid biosynthetic process; cellular amino acid metabolic process; cellular metabolic process; metabolic process

References
PMID 9278503, PMID 3891724, PMID 16738553, PMID 9298646, PMID 6308579, PMID 1630901

Protein: Acetolactate synthase isozyme 3 large subunit (ilvI, b0077, UniProt P00893); also called AHAS-III, ALS-III, Acetohydroxy-acid synthase III large subunit